perfluorodecanoic acid
Bos taurus, Comparative Toxicogenomics Database, MeSH C036567

Perfluorodecanoic acid binds to protein:
- ALB (PMID 34450368)
